padi2 (ZFIN:ZDB-GENE-031116-67)
Organism: Danio rerio
Type: Gene Ontology causal activity model

Annotated activities:
- padi2 acts causally upstream of or within vasculature development [mutant phenotype: PMID 28617813]